Left side:
- D-tyrosine [D-tyrosine zwitterion]: CHEBI:58570; formula C9H11NO3, charge 0; SMILES [NH3+][C@H](Cc1ccc(O)cc1)C(=O)[O-]
- O2 [dioxygen]: CHEBI:15379; formula O2, charge 0; SMILES O=O
- H2O [water]: CHEBI:15377; formula H2O, charge 0; SMILES O
Right side:
- 3-(4-hydroxyphenyl)pyruvate: CHEBI:36242; formula C9H7O4, charge -1; SMILES O=C([O-])C(=O)Cc1ccc(O)cc1
- H2O2 [hydrogen peroxide]: CHEBI:16240; formula H2O2, charge 0; SMILES OO
- NH4(+) [ammonium]: CHEBI:28938; formula H4N, charge 1; SMILES [NH4+]
Reaction SMILES (left to right): [NH3+][C@H](CC1=CC=C(O)C=C1)C(=O)[O-].O=O.[H]O[H]>>O=C([O-])C(=O)CC1=CC=C(O)C=C1.[H]OO[H].[H][N+]([H])([H])[H]
Status: approved, chemically balanced.

Enzymes curated in Swiss-Prot (4 proteins, 4 organisms):
- Dugesia ryukyuensis (Freshwater planarian flatworm): daao, D-amino acid oxidase (T2HG31; physiological direction left-to-right; experimental; PMID:24434168)
- Rasamsonia emersonii (Thermophilic fungus) (Talaromyces emersonii): DAO1, D-amino-acid oxidase (A0A499UB99; physiological direction left-to-right; experimental; PMID:31420577)
- Rubrobacter xylanophilus (strain DSM 9941 / JCM 11954 / NBRC 16129 / PRD-1): dao, D-amino-acid oxidase (Q1AYM8; physiological direction left-to-right; experimental; PMID:25217016)
- Trigonopsis variabilis (Yeast): DAO1, D-amino-acid oxidase (Q99042; physiological direction left-to-right; experimental; PMID:23157298)

Literature: PMID:17088322, PMID:31420577, PMID:29326945, PMID:17303072

These participants make up RHEA:70959: D-tyrosine + O2 + H2O = 3-(4-hydroxyphenyl)pyruvate + H2O2 + NH4(+)
Gene Ontology function: GO:0003884 D-amino-acid oxidase activity
Specific form of: a D-alpha-amino acid + O2 + H2O = a 2-oxocarboxylate + H2O2 + NH4(+) (RHEA:21816)
